Relations of Homo sapiens DCDC2C in Comparative Toxicogenomics Database, through Pathway Commons

DCDC2C is affected by N(alpha)-methyl-L-tryptophan [PMID 31054353]; benzo[a]pyrene [PMID 30157460].